a (12S)-12-methyltetradecanoyl-[acp] (cpd48417) in ModelSEED biochemistry

formula C29H54N3O9PR2S, charge 0; SMILES *[NH2+][C@@H](COP(=O)([O-])OCC(C)(C)[C@@H](O)C(=O)NCCC(=O)NCCSC(=O)CCCCCCCCCC[C@@H](C)CC)C(*)=O

Synonyms: a (12S)-12-methyltetradecanoyl-[acyl-carrier protein]

MetaCyc 12-methyltetradecanoyl-ACPs

Consumed in:
- NAD + a (12S)-12-methyltetradecanoyl-[acp] <=> NADH + H+ + a (2E,12S)-12-methyltetradec-2-enoyl-[acp] (rxn57794)
- H2O + a (12S)-12-methyltetradecanoyl-[acp] <=> H+ + ACP + 12-Methyltetradecanoic acid (rxn57898)
- NADP + a (12S)-12-methyltetradecanoyl-[acp] <=> NADPH + H+ + a (2E,12S)-12-methyltetradec-2-enoyl-[acp] (rxn57908)
- Malonyl-acyl-carrierprotein- + a (12S)-12-methyltetradecanoyl-[acp] <=> CO2 + ACP + a (14S)-14-methyl-3-oxohexadecanoyl-[acp] (rxn58079)